Organism: Homo sapiens
Source: miRTarBase
Content: experimentally tested microRNA to target interactions; genes are those of the organism named

Repressed targets with strong evidence (1):
- SOX4 (SRY-box transcription factor 4): Immunohistochemistry, Luciferase reporter assay, Microarray, Western blot; PMID 23251334

Weak evidence from CLASH, PMID 23622248 (4):
- H2BC12 (H2B clustered histone 12)
- PRR5 (proline rich 5)
- PSMG4 (proteasome assembly chaperone 4)
- YBX1 (Y-box binding protein 1)

Weak evidence from HITS-CLIP, PMID 19536157 (9):
- ABI2 (abl interactor 2)
- APBA1 (amyloid beta precursor protein binding family A member 1)
- CHST4 (carbohydrate sulfotransferase 4)
- CYP27B1 (cytochrome P450 family 27 subfamily B member 1)
- DERL2 (derlin 2)
- ERCC6L (ERCC excision repair 6 like DNA helicase)
- INTS14 (integrator complex subunit 14)
- PRKAB2 (protein kinase AMP-activated non-catalytic subunit beta 2)
- TRIM17 (tripartite motif containing 17)

Weak evidence from HITS-CLIP, PMID 23313552 (1):
SPTBN2

Weak evidence from HITS-CLIP, PMID 23824327 (5):
RAB11FIP4, PHKG1, SLC7A6OS, SYVN1, CILP2

Weak evidence from HITS-CLIP, PMID 27418678 (1):
SCYL3

Weak evidence from PAR-CLIP, PMID 20371350 (2):
- FOXC1 (forkhead box C1)
- HSPA1B (heat shock protein family A (Hsp70) member 1B)

Weak evidence from PAR-CLIP, PMID 21572407 (1):
KIF3B

Weak evidence from PAR-CLIP, PMID 22012620 (2):
COL18A1, FGD6

Weak evidence from PAR-CLIP, PMID 23446348 (2):
- GDI1 (GDP dissociation inhibitor 1)
- KCTD15 (potassium channel tetramerization domain containing 15)

Weak evidence from PAR-CLIP, PMID 23592263 (10):
SYCE1L POU2F1 VMA22 MRE11 SLC7A5 NFASC TAB2 UNC119B PTGES2 MCFD2

Weak evidence from PAR-CLIP, PMID 23708386 (1):
VPS26C

Weak evidence from PAR-CLIP, PMID 26701625 (10):
GIPC1, NRGN, PISD, RBM20, RBM33, RCOR1, SHOX2, SOCS7, TIMP1, ZNF469

Weak evidence from PAR-CLIP, PMID 27292025 (1):
DUSP2

microRNA: hsa-miR-1292-5p
